# MBOAT2, membrane bound O-acyltransferase domain containing 2 (Homo sapiens)

Lipid-related gene in the LIPID MAPS Proteome Database (LMP012365). Gene ID 129642. UniProt Q6ZWT7.

Synonyms: OACT2; LPCAT4;
Map Location: 2p25.1
EC Number: 2.3.1.-
Catalytic Activity: Acyl-CoA + 1-acyl-sn-glycero-3- phosphoethanolamine = CoA + 1,2-diacyl-sn-glycero-3- phosphoethanolamine.
Catalytic Activity: Acyl-CoA + 1-acyl-sn-glycerol 3-phosphate = CoA + 1,2-diacyl-sn-glycerol 3-phosphate.
Enzyme Regulation: Partially inhibited by thimerosal.
Function: Acyltransferase which mediates the conversion of lysophosphatidylethanolamine (1-acyl-sn-glycero-3- phosphoethanolamine or LPE) into phosphatidylethanolamine (1,2- diacyl-sn-glycero-3-phosphoethanolamine or PE) (LPEAT activity). Catalyzes also the acylation of lysophosphatidic acid (LPA) into phosphatidic acid (PA) (LPAAT activity). Has also a very weak lysophosphatidylcholine acyltransferase (LPCAT activity). Prefers oleoyl-CoA as the acyl donor. Lysophospholipid acyltransferases (LPLATs) catalyze the reacylation step of the phospholipid remodeling pathway also known as the Lands cycle
Pathway: Lipid metabolism; phospholipid metabolism.
Similarity: Belongs to the membrane-bound acyltransferase family
Subcellular Location: Membrane ; Multi-pass membrane protein
Tissue Specificity: Expressed in neutrophils
KEGG pathways: Glycerolipid metabolism; Glycerophospholipid metabolism; Metabolic pathways; Triacylglycerol biosynthesis
BioCyc pathways: CDP-diacylglycerol biosynthesis I; phosphatidylglycerol biosynthesis II (non-plastidic); triacylglycerol biosynthesis
Reactome pathways: Acyl chain remodelling of PC; Acyl chain remodelling of PE; Glycerophospholipid biosynthesis; Metabolism; Metabolism of lipids and lipoproteins; Phospholipid metabolism
GO function: 1-acylglycerol-3-phosphate O-acyltransferase activity (IEA)
GO process: glycerophospholipid biosynthetic process (TAS); phosphatidylcholine acyl-chain remodeling (TAS); phosphatidylethanolamine acyl-chain remodeling (TAS); phospholipid metabolic process (TAS); small molecule metabolic process (TAS)
GO component: endoplasmic reticulum membrane (TAS); integral component of membrane (IEA)
Domains: Membrane bound O-acyl transferase, MBOAT